A lipid-related gene of Macaca mulatta (LIPID MAPS Proteome Database).

EC Number: 2.8.2.-
Similarity: Belongs to the sulfotransferase 1 family.
KEGG pathways: Bile secretion; Chemical carcinogenesis; Metabolism of xenobiotics by cytochrome P450
GO function: sulfotransferase activity (IEA)
GO process: sulfation (IEA)
Domains: P-loop containing nucleoside triphosphate hydrolase; Sulfotransferase domain

Together, these records describe SULT2A1, sulfotransferase family, cytosolic, 2A, dehydroepiandrosterone (DHEA)-preferring, member 1 (Macaca mulatta).